EC 1.15.1.1: superoxide dismutase (BRENDA) (part 10 of 36)
Reaction: 2 superoxide + 2 H+ = O2 + H2O2

Metals and ions (continued):
- Mn2+ (a manganese-containing superoxide dismutase); Paralichthys olivaceus [Wang 2011]
- Mn2+ (accepts iron and/or manganese as cofactor); Porphyromonas gingivalis, Sinorhizobium meliloti [Amano 1990a, Amano 1990b, Santos 1999]
- Mn2+ (activates by 12% at 10 mM, Mn-containing superoxide dismutase); Thermus thermophilus [Liu 2011]
- Mn2+ (activates the enzyme at 1 mM); Rhodotorula mucilaginosa [Kan 2017]
- Mn2+ (contains no manganese); Bos taurus, Citrullus lanatus subsp. vulgaris [Keele 1971, Bueno 1992]
- Mn2+ (isoform I, 1.85 atoms manganese per mol of enzyme); Streptococcus mutans [Vance 1972]
- Mn2+ (isozyme Mn-SOD); Humicola lutea [Krumova 2008]
- Mn2+ (isozyme MnSOD2, encoded by gene sodA-2); Bacillus cereus [Wang 2007]
- Mn2+ (isozyme SODI is a Mn-SOD); Triticum aestivum [Lai 2008]
- Mn2+ (less than 0.2 mol per mol of enzyme); Methanobacterium bryantii [Kirby 1981]
- Mn2+ (manganese superoxide dismutase); Thermochaetoides thermophila [Haikarainen 2014]
- Mn2+ (manganese-SOD variant); Pseudomonas aeruginosa [Iiyama 2007]
- Mn2+ (native enzyme from aerobically-grown cells grown in standard medium contains 0.55 mol Mn2+ per mol of subunit. Native enzyme from aerobically-grown cells grown in medium supplemented with manganese contains 0.86 mol Mn2+ per mol of subunit. Native enzyme from aerobically-grown cells grown in medium supplemented with iron contains 0.68 mol Mn2+ per mol of subunit. Native enzyme from anaerobically-grown cells grown in standard medium contains 0.08 mol Mn2+ per mol of subunit. Recombinant apoenzyme contains less than 0.01 mol Mn2+ per m,ol of subunit. Mn2+-reconstituted recombinant enzyme contains 0.86 mol Mn2+ per mol of subunit. Fe2+-reconstituted recombinant enzyme contains less than 0.01 mol Mn2+ per mol of subunit.The recombinant protein has little activity due to the lack of metal incorporation. Reconstitution of the enzyme by heat treatment with either Mn2+ or Fe2+ yields a highly active protein); Pyrobaculum calidifontis [Amo 2003]
- Mn2+ (presence of 0.25 Fe atom and 0.01 Mn atom per monomer of protein); Acidilobus saccharovorans [Slutskaya 2012]
- Mn2+ (specific for); Nicotiana sp. [Carter 2000]
- Mn2+ (study on affinity for enzyme-DNA complex and binding parameters. Enzyme-DNA complex shows at least two binding sites for divalent metal ions); Bos taurus [Jiang 2007]
- Mn2+ (the SOD is active with Fe2+ and Mn2+, Mn2+ activates 20fold, binding structure, overview); Aeropyrum pernix [Nakamura 2011]
- Mn2+ (the enzyme contains both Mn and Fe. It is cambialistic, i.e. active with either Fe2+ or Mn2+. The specific activities were 906 U/mg with Mn2+ and 175 U/mg with Fe2+); Aeropyrum pernix [Yamano 1999b]
- Mn2+ (the enzyme is active with either Fe(II) or Mn(II) as a cofactor. The recombinant enzyme is produced in Escherichia coli expressed as an apoprotein. This apoprotein shows no SOD activity. The recombinant is activated with Fe(NH4)2(SO4)2 and MnSO4 salts at elevated temperature. The Mn-reconstituted enzyme contains 0.82 atom of manganese per subunit); Aeropyrum pernix [Lee 2011]
- Mn2+ (the enzyme selectively chooses the Mn ion as its native cofactor, although Co and Fe ions can stably substitute the Mn ion); Clostridioides difficile [Li 2014]
- Mn2+ (the purified apoprotein can be reconstituted with either Mn2+ or Fe2+ by heating the protein with the appropriate metal salt at 95°C. Both Mn- and Fe-reconstituted enzyme exhibits superoxide dismutase activity, with the Mn-containing enzyme having the higher activity); Pyrobaculum aerophilum [Whittaker 2000]
- Mn2+ a Fe/MnSOD; Aeropyrum pernix [Li 2017]
- Mn2+ a Mn-SOD, wild-type specificity, and mutant H84A; Thermus thermophilus [Li 2016c]
- the native forms of SODAp and NTD-fused N-terminal domain ntdSODAp prefer binding Fe2+ over Mn2+ (about 10fold) but contain low ion amounts in each monomer, respectively; Aeropyrum pernix [Li 2017]
- Zinc; Radix lethospermi, Homo sapiens, Metarhizium anisopliae, Bos taurus, Caulobacter vibrioides, Burkholderia cenocepacia [Haddad 2005, Ahl 2004, Tolfo Bittencourt 2004, Michel 2005, De Domenico 2006, Keith 2007]
- Zinc (0.5 atoms per subunit); Nicotiana tabacum [Sheng 2004]
- Zinc (1.02 mol per mol of subunit); Cordyceps militaris [Wang 2005a]
- Zinc (2 CuZn-type constitutively expressed enzymes plus one induced by exposure of animals to copper); Mytilus edulis [Manduzio 2003]
- Zinc (recombinant enzyme, 0.51 mol per mol of subunit, native enzyme, 1.01 mol per mol of subunit); Cordyceps militaris [Wang 2005b]
- Zinc (wild-type, 1.08 atoms per subunit, mutant H43R, 1.11, mutant A4V, 1.43 atoms per subunit); Homo sapiens [DiDonato 2003]
- Zn (a Cu,Zn superoxide dismutase); Homo sapiens [Rumfeldt 2009]
- Zn (a Cu-Zn SOD); Curcuma longa [Kochhar 2008]
- Zn (a Cu/Zn superoxide dismutase); Deschampsia antarctica [Sanchez-Venegas 2009]
- Zn (a Cu/Zn-SOD); Kluyveromyces marxianus [Nedeva 2009]
- Zn (extracellular CuZnSOD); Argopecten irradians [Bao 2009]
- Zn (in solution, 1 mol per mol of protein. In crystal, a second Zn is bound at the interface between the two enzyme molecules leading to the formation of covalently bound enzyme dimers); Bacillus subtilis [Banci 2005]
- Zn, Ni, and Fe contents of the His29Ala enzyme mutant are 180, 76, and 300 ng/mg, respectively, and the amount of Fe is almost twice that of Zn and fourtimes that of Ni, suggesting that His29Ala mainly is a Fe-SOD. Metal binding trutcure involving residues His29 and His171, overview; Thermus thermophilus [Li 2016c]
- Zn2+; Paracoccus denitrificans, Escherichia coli, Homo sapiens, Rattus norvegicus, Geobacillus stearothermophilus, Zea mays, Photobacterium leiognathi, Caulobacter vibrioides, Arachis hypogaea, Cyprinus carpio, Ascaris suum, Pinus sylvestris, Drosophila melanogaster, Bos taurus, Xenopus laevis, Marchantia paleacea, Aspergillus fumigatus, Anas platyrhynchos domestica, Aspergillus nidulans, Aspergillus niger, Aspergillus flavus, Aspergillus terreus, Citrus limon [Beyer 1991, Cass 1985, Sulochana 1990, Vig 1989, Sanchez-Moreno 1989a, Wingsle 1991, Lee 1981a, Rigo 1975, Rigo 1977, Morpurgo 1976, Jabusch 1980, Marklund 1984, Asayama 1985, Hoshino 1985, Capo 1990, Vignais 1982, Rotilio 1972, Tanaka 1996, Holdom 2000, Fujii 1995, Kim 1998, Liu 2002, Holdom 1996, Lin 2002]
- Zn2+ (0.2 mol of Cu per mol of enzyme); Bacteroides fragilis, Leptolyngbya boryana [Beyer 1991, Gregory 1985, Misra 1975]
- Zn2+ (0.5 mol per mol of enzyme); Halobacterium salinarum [Salin 1988]
- Zn2+ (0.6-0.7 mol per mol of enzyme); Mycolicibacterium phlei, Bacteroides thetaiotaomicron [Beyer 1991]
- Zn2+ (0.85 mol per mol of enzyme); Gallus gallus [Ozturk-Urek 2001]
- Zn2+ (1.0 gatom per mol of enzyme); Thermoplasma acidophilum, Citrullus lanatus subsp. vulgaris [Beyer 1991, Bueno 1992]
- Zn2+ (1.2 mol per mol of enzyme); Nocardia asteroides [Beyer 1991]
- Zn2+ (1.3 mol per mol of Cu,Zn-SOD); Brassica oleracea [Walker 1991]
- Zn2+ (1.34-1.81 mol per mol of isoenzyme I); Solanum lycopersicum [Kwiatowski 1986]
- Zn2+ (1.5 mol per mol of enzyme); Halobacterium salinarum [Beyer 1991]
- Zn2+ (1.6 mol per mol of enzyme); Homo sapiens [Briggs 1978]
- Zn2+ (1.8 mol of Zn per mol of enzyme); Bos taurus, Saccharomyces cerevisiae, Methanobacterium bryantii [Keele 1971, Beyer 1991, Goscin 1972, Kirby 1981]
- Zn2+ (1.9-20.0 mol per mol of isoenzyme II); Solanum lycopersicum [Kwiatowski 1986]
- Zn2+ (2 mol of Zn2+ per mol of enzyme); Pisum sativum, Saccharomyces cerevisiae, Bos taurus, Spinacia oleracea, Lens culinaris, Neurospora crassa, Drosophila melanogaster, Ginkgo biloba [Sawada 1972, Cass 1985, Fee 1973, Asada 1973, Federico 1985, Misra 1972, Henry 1980, Weser 1972, Lee 1981b, Duke 1985]
- Zn2+ (2.2 mol per mol of enzyme); Ginkgo biloba [Beyer 1991]
- Zn2+ (7 isozymes of CuZnSOD); Bambusa oldhamii [Wu 2011]
- Zn2+ (Cu/Zn-SOD); Zea mays, Rattus norvegicus, Arabidopsis thaliana, Nicotiana plumbaginifolia [Wang 2016a]
- Zn2+ (SOD-1, SOD-2 and SOD-4); Zea mays [Baum 1981]
- Zn2+ (a Cu,Zn SOD); Curcuma aromatica, Caragana jubata [Kumar 2014, Kumar 2016]
- Zn2+ (a Cu,Zn-SOD); Bombyx mori, Hyphantria cunea, Thermoascus aurantiacus, Mus musculus, Scedosporium apiospermum, Aspergillus niger [Yamamoto 2007, Shijin 2007, Trubiani 2007, Lima 2007, Dolashki 2008]
- Zn2+ (a Cu,Zn-superoxide dismutase); Gallus gallus, Leptopilina boulardi, Leptopilina heterotoma [Wawrzykowski 2011, Colinet 2011]
- Zn2+ (a Cu,Zn-superoxide dismutase, residues H63, H71, H80, and D83 are involved in Zn2+ binding); Meretrix meretrix [Gao 2012]
- Zn2+ (a Cu,ZnSOD); Burkholderia cenocepacia, Rattus norvegicus, Haliotis diversicolor supertexta [Keith 2007, Smyth 2007, Zhang 2008]
- Zn2+ (a Cu,ZnSOD with 1.18 Zn2+ per enzyme subunit, binding structure, overview); Homo sapiens [Roberts 2007]
- Zn2+ (a Cu-Zn-SOD); Debaryomyces hansenii [Zeinali 2015]
- Zn2+ (a Cu-ZnSOD); Mus musculus [Lukas 2014]
- Zn2+ (a Cu/Zn SOD); Sardinella aurita, Piper betle [Ben Khaled 2014, Liu 2015]
- Zn2+ (a Cu/Zn SOD, 0.41 ng atom Zn per mg protein); Withania somnifera [Madanala 2011]
- Zn2+ (a Cu/Zn-SOD); Homo sapiens, Mytilus edulis, Crassostrea gigas, Bruguiera gymnorhiza, Haliotis discus discus, Sparus aurata, Schwanniomyces vanrijiae var. vanrijiae, Lampanyctus crocodilus, Xiphias gladius, Prionace glauca, Sonneratia alba [Rasheed 2014, Zeinali 2015, Yang 2015]
- Zn2+ (a Cu/Zn-SOD, conserved amino acids required for binding copper and zinc); Pinctada fucata [Zeinali 2015]
- Zn2+ (a Cu/Zn-SOD, the enzyme contains 1.71 mg/l zinc atoms, 0.258 mol Zn2+ per mol of enzyme); Jatropha curcas [Chao 2013]
- Zn2+ (a Cu/ZnSOD); Deschampsia antarctica, Aspergillus glaucus, Avicennia marina [Rojas-Contreras 2015, Abrashev 2016, Zeinali 2017]
- Zn2+ (a Cu/ZnSOD, highly conserved amino acid residues are involved in Cu/Zn binding); Amaranthus hypochondriacus [Montero-Moran 2015]
- Zn2+ (a Cu/ZnSOD, the enzyme sequence harbors two Cu/ZnSOD signatures and seven metal liganding residues); Oplegnathus fasciatus [Umasuthan 2014]
- Zn2+ (a CuZn-SOD); Homo sapiens, Cenchrus americanus [Broeyer 2008, Mahanty 2012]

References:
[Keele 1971] Keele, B.B.; McCord, J.M.; Fridovich, I. Further characterization of bovine superoxide dismutase and its isolation from bovine heart (1971), J. Biol. Chem., 246, 2875-2880.
[Vance 1972] Vance, P.G.; Keele, B.B.; Rajagopalan, K.V. Superoxide dismutase from Streptococcus mutans. Isolation and characterization of two forms of the enzyme (1972), J. Biol. Chem., 247, 4782-4786.
[Sawada 1972] Sawada, Y.; Ohyama, T.; Yamazaki, I. Preparation and physicochemical properties of green pea superoxide dismutase (1972), Biochim. Biophys. Acta, 268, 305-312.
[Amano 1990a] Amano, A.; Shizukuishi, S.; Tsunemitsu, A.; Maekawa, K.; Tsunasawa, S. The primary structure of superoxide dismutase purified from anaerobically maintained Bacteroides gingivalis (1990), FEBS Lett., 272, 217-220.
[Beyer 1991] Beyer, W.; Imlay, J.; Fridovich, I. SODs: varieties and distributions. X-ray crystallography of Mn-SODs and Fe-SODs (1991), Prog. Nucleic Acid Res. Mol. Biol., 40, 221-253.
[Cass 1985] Cass, A.E.G. Superoxide dismutases (1985), Top. Mol. Struct. Biol., 6, 121-156.
[Sulochana 1990] Sulochana, K.N.; Venkaiah, B. Purification of isozymes of superoxide dismutase from groundnut (Arachis hypogea) seedlings (1990), Biochem. Int., 22, 133-140.
[Walker 1991] Walker, J.L.; McLellan, K.M.; Robinson, D.S. Isolation and purification of superoxide dismutase purified from brussels sprouts (Brassica oleracea L. var. bullata sub var. gemmifera) (1991), Food Chem., 41, 1-9.
[Vig 1989] Vig, E.; Gabrielak, T.; Leyko, W.; Nemcsok, J.; Matkovics, B. Purification and characterization of Cu,Zn-superoxide dismutase from common carp liver (1989), Comp. Biochem. Physiol. B, 94, 395-397.
[Sanchez-Moreno 1989a] Sanchez-Moreno, M.; Garcia-Ruiz, M.A.; Sanchez-Navas, A.; Monteoliva, M. Physico-chemical characteristics of superoxide dismutase in Ascaris suum (1989), Comp. Biochem. Physiol. B, 92, 737-740.
[Wingsle 1991] Wingsle, G.; Gardeström, P.; Hällgren, J.E.; Karpinski, S. Isolation, purification, and subcellular localization of isozymes of superoxide dismutase from scots pine (Pinus sylvestris L.) needles (1991), Plant Physiol., 95, 21-28.
[Bueno 1992] Bueno, P.; del Rio, L.A. Purification and properties of glyoxysomal cuprozinc superoxide dismutase from watermelon cotyledons (Citrullus vulgaris Schrad) (1992), Plant Physiol., 98, 331-336.
[Amano 1990b] Amano, A.; Shizukuishi, S.; Tamagawa, H.; Iwakura, K.; Tsunasawa, S.; Tsunemitsu, A. Characterization of superoxide dismutases purified from either anaerobically maintained or aerated Bacteroides gingivalis (1990), J. Bacteriol., 172, 1457-1463.
[Lee 1981a] Lee, Y.M.; Misra, H.P.; Ayala, F.J. Superoxide dismutase in Drosophila melanogaster: biochemical and structural characterization of allozyme variants (1981), Proc. Natl. Acad. Sci. USA, 78, 7052-7055.
[Kwiatowski 1986] Kwiatowski, J.; Kaniuga, Z. Isolation and characterization of cytosolic and chloroplast isoenzymes of Cu,Zn-superoxide dismutase from tomato leaves and their relationship to other Cu,Zn-superoxide dismutases (1986), Biochim. Biophys. Acta, 874, 99-115.
[Rigo 1975] Rigo, A.; Viglino, P.; Rotilio, G. Kinetic study of o2-dismutation by bovine superoxide dismutase. Evidence for saturation of the catalytic sites by O-2 (1975), Biochem. Biophys. Res. Commun., 63, 1013-1018.
[Rigo 1977] Rigo, A.; Terenzi, M.; Viglino, P.; Calabrese, L.; Cocco, D.; Rotilio, G. The binding of copper ions to copper-free bovine superoxide dismutase. Properties of the protein recombined with increasing amounts of copper ions (1977), Biochem. J., 161, 31-35.
[Morpurgo 1976] Morpurgo, L.; Mavelli, I.; Calabrese, L.; Agro, A.F.; Rotilio, G. A ferrocyanide charge-transfer complex of bovine superoxide dismutase. Relevance of the zinc imidazolate bond to the redox properties of the enzyme (1976), Biochem. Biophys. Res. Commun., 70, 607-614.
[Fee 1973] Fee, J.A.; DeCorleto, P.E. Observations on the oxidation-reduction properties of bovine erythrocyte superoxide dismutase (1973), Biochemistry, 12, 4893-4899.
[Jabusch 1980] Jabusch, J.R.; Farb, D.I.; Kerschensteiner, D.A.; Deutsch, H.F. Some sulfhydryl properties and primary structure of human erythrocyte superoxide dismutase (1980), Biochemistry, 19, 2310-2316.
[Briggs 1978] Briggs, R.G.; Fee, J.A. Further characterization of human erythrocyte superoxide dismutase (1978), Biochim. Biophys. Acta, 537, 86-99.
[Marklund 1984] Marklund, S.L. Properties of extracellular superoxide dismutase from human lung (1984), Biochem. J., 220, 269-272.
[Asayama 1985] Asayama, K.; Burr, I.M. Rat superoxide dismutases. Purification, labeling, immunoassay, and tissue concentration (1985), J. Biol. Chem., 260, 2212-2217.
[Hoshino 1985] Hoshino, T.; Ohta, Y.; Ishiguro, I. The effect of sulfhydryl compounds on the catalytic activity of Cu, Zn-superoxide dismutase purified from rat liver (1985), Experientia, 41, 1416-1419.
[Goscin 1972] Goscin, S.A.; Fridovich, I. The purification and properties of superoxide dismutase from Saccharomyces cerevisiae (1972), Biochim. Biophys. Acta, 289, 276-283.
[Asada 1973] Asada, K.; Urano, M.; Takahashi, M. Subcellular location of superoxide dismutase in spinach leaves and preparation and properties of crystalline spinach superoxide dismutase (1973), Eur. J. Biochem., 36, 257-266.
[Federico 1985] Federico, R.; Medda, R.; Floris, G. Superoxide dismutase from Lens esculenta (1985), Plant Physiol., 78, 357-358.
[Salin 1988] Salin, M.L.; Oesterhelt, D. Purification of a manganese-containing superoxide dismutase from Halobacterium halobium (1988), Arch. Biochem. Biophys., 260, 806-810.
[Capo 1990] Capo, C.R.; Polticelli, F.; Calabrese, L.; Schinina, M.E.; Carri, M.T.; Rotilio, G. The Cu,Zn superoxide dismutase isoenzymes of Xenopus laevis: purification, identification of a heterodimer and differential heat sensitivity (1990), Biochem. Biophys. Res. Commun., 173, 1186-1193.
[Vignais 1982] Vignais, P.M.; Terech, A.; Meyer, C.M.; Henry, M.F. Isolation and characterization of a protein with cyanide-sensitive superoxide dismutase activity from the prokaryote, Paracoccus denitrificans (1982), Biochim. Biophys. Acta, 701, 305-317.
[Rotilio 1972] Rotilio, G.; Calabrese, L.; Bossa, F.; Barra, D.; Agro, A.F.; Mondovi, B. Properties of the apoprotein and role of copper and zinc in protein conformation and enzyme activity of bovine superoxide dismutase (1972), Biochemistry, 11, 2182-2187.
[Baum 1981] Baum, J.A.; Scandalios, J.G. Isolation and characterization of the cytosolic and mitochondrial superoxide dismutases of maize (1981), Arch. Biochem. Biophys., 206, 249-264.
[Misra 1972] Misra, H.P.; Fridovich, I. The purification and properties of superoxide dismutase from Neurospora crassa (1972), J. Biol. Chem., 247, 3410-3414.
[Henry 1980] Henry, L.E.A.; Cammack, R.; Schwitzguebel, J.P.; Palmer, J.M.; Hall, D.O. Intracellular localization, isolation and characterization of two distinct varieties of superoxide dismutase from Neurospora crassa (1980), Biochem. J., 187, 321-328.
[Weser 1972] Weser, U.; Prinz, R.; Schallies, A.; Fretzdorff, A.; Krauss, P.; Voelter, W.; Voetsch, W. Microbial and hepatic cuprein (superoxide dismutase). Isolation and characterisation of cuprein (superoxide dismutase) from Saccharomyces cerevisiae and bovine liver (1972), Hoppe-Seyler's Z. Physiol. Chem., 353, 1821-1831.
[Lee 1981b] Lee, Y.M.; Ayala, F.J.; Misra, H.P. Purification and properties of superoxide dismutase from Drosophila melanogaster (1981), J. Biol. Chem., 256, 8506-8509.
[Gregory 1985] Gregory, E.M. Characterization of the O2-induced manganese-containing superoxide dismutase from Bacteroides fragilis (1985), Arch. Biochem. Biophys., 238, 83-89.
[Duke 1985] Duke, M.V.; Salin, M.L. Purification and characterization of an iron-containing superoxide dismutase from a eucaryote, Ginkgo biloba (1985), Arch. Biochem. Biophys., 243, 305-314.
[Misra 1975] Misra, H.P.; Keele, B.B. The purification and properties of superoxide dismutase from a blue-green alga (1975), Biochim. Biophys. Acta, 379, 418-425.
[Kirby 1981] Kirby, T.W.; Lancaster, J.R.; Fridovich, I. Isolation and characterization of the iron-containing superoxide dismutase of Methanobacterium bryantii (1981), Arch. Biochem. Biophys., 210, 140-148.
[Tanaka 1996] Tanaka, K.; Takio, S.; Yamamoto, I.; Satoh, T. Purification of the cytosolic CuZn-superoxide dismutase (CuZn-SOD) of Marchantia paleacea var. diptera and its resemblance to CuZn-SOD from chloroplasts (1996), Plant Cell Physiol., 37, 523-529.
[Holdom 2000] Holdom, M.D.; Lechenne, B.; Hay, R.J.; Hamilton, A.J.; Monod, M. Production and characterization of recombinant Aspergillus fumigatus Cu,Zn superoxide dismutase and its recognition by immune human sera (2000), J. Clin. Microbiol., 38, 558-562.
[Fujii 1995] Fujii, J.; Myint, T.; Seo, H.G.; Kyanoki, Y.; Ikeda, Y.; Taniguchi, N. Characterization of wild-type and amyotrophic lateral sclerosis-related mutant Cu,Zn-superoxide dismutases overproduced in baculovirus-infected insect cells (1995), J. Neurochem., 64, 1456-1461.
[Kim 1998] Kim, S.M.; Eum, W.S.; Kang, J.H. Expression, purification, and characterization of a familial amyotrophic lateral sclerosis-associated D90A Cu,Zn-superoxide dismutase mutant (1998), Mol. Cells, 8, 478-482.
[Ozturk-Urek 2001] Ozturk-Urek, R.; Tarhan, L. Purification and characterization of superoxide dismutase from chicken liver (2001), Comp. Biochem. Physiol. B, 128, 205-212.
[Liu 2002] Liu, W.; Zhu, R.H.; Li, G.P.; Wang, D.C. cDNA cloning, high-level expression, purification, and characterization of an avian Cu,Zn superoxide dismutase from Peking duck (2002), Protein Expr. Purif., 25, 379-388.
[Holdom 1996] Holdom, M.D.; Hay, R.J.; Hamilton, A.J. The Cu,Zn superoxide dismutases of Aspergillus flavus, Aspergillus niger, Aspergillus nidulans, and Aspergillus terreus: purification and biochemical comparison with the Aspergillus fumigatus Cu,Zn superoxide dismutase (1996), Infect. Immun., 64, 3326-3332.
[Santos 1999] Santos, R.; Bocquet, S.; Puppo, A.; Touati, D. Characterization of an atypical superoxide dismutase from Sinorhizobium meliloti (1999), J. Bacteriol., 181, 4509-4516.
[Lin 2002] Lin, M.W.; Lin, M.T.; Lin, C.T. Copper/zinc-superoxide dismutase from lemon cDNA and enzyme stability (2002), J. Agric. Food Chem., 50, 7264-7270.
[Carter 2000] Carter, C.; Thornburg, R.W. Tobacco nectarin I. Purification and characterization as a germin-like, manganese superoxide dismutase implicated in the defense of floral reproductive tissues (2000), J. Biol. Chem., 275, 36726-36733.
[Manduzio 2003] Manduzio, H.; Monsinjon, T.; Rocher, B.; Leboulenger, F.; Galap, C. Characterization of an inducible isoform of the Cu/Zn superoxide dismutase in the blue mussel Mytilus edulis (2003), Aquat. Toxicol., 64, 73-83.
[Haddad 2005] Haddad, N.I.; Yuan, Q. Purification and some properties of Cu,Zn superoxide dismutase from Radix lethospermi seed, kind of Chinese traditional medicine (2005), J. Chromatogr. B, 818, 123-131.
[Sheng 2004] Sheng, L.; Zheng, X.; Tong, H.; Liu, S.; Du, J.; Liu, Q. Purification and characterization of cytosolic isoenzyme III of Cu,Zn-superoxide dismutase from tobacco leaves (2004), Plant Sci., 167, 1235-1241.
[Ahl 2004] Ahl, I.M.; Lindberg, M.J.; Tibell, L.A.E. Coexpression of yeast copper chaperone (yCCS) and CuZn-superoxide dismutases in Escherichia coli yields protein with high copper contents (2004), Protein Expr. Purif., 37, 311-319.
[Tolfo Bittencourt 2004] Tolfo Bittencourt, S.E.; Amaral de Castro, L.; Estrazulas Farias, S.; Nair Bao, S.; Schrank, A.; Henning Vainstein, M. Purification and ultrastructural localization of a copper-zinc superoxide dismutase (CuZnSOD) from the entomopathogenic and acaricide fungus Metarhizium anisopliae (2004), Res. Microbiol., 155, 681-687.
[Michel 2005] Michel, E.; Nauser, T.; Sutter, B.; Bounds, P.L.; Koppenol, W.H. Kinetics properties of Cu,Zn-superoxide dismutase as a function of metal content (2005), Arch. Biochem. Biophys., 439, 234-240.
[De Domenico 2006] De Domenico, I.; Lania, A.; Bonaccorsi di Patti, M.C.; Battistoni, A.; Musci, G.; Desideri, A. Purification and characterization of recombinant Caulobacter crescentus Cu,Zn superoxide dismutase (2006), Biochim. Biophys. Acta, 1764, 105-109.
[Wang 2005a] Wang, Z.; He, Z.; Li, S.; Yuan, Q. Purification and partial characterization of Cu,Zn containing superoxide dismutase from entomogenous fungal species Cordyceps militaris (2005), Enzyme Microb. Technol., 36, 862-869.
[Keith 2007] Keith, K.E.; Valvano, M.A. Characterization of SodC, a periplasmic superoxide dismutase from Burkholderia cenocepacia (2007), Infect. Immun., 75, 2451-2460.
[Wang 2005b] Wang, Z.; He, Z.; Shen, Q.; Gu, Y.; Li, S.; Yuan, Q. Purification and partial characterization of recombinant Cu, Zn containing superoxide dismutase of Cordyceps militaris in E.coli (2005), J. Chromatogr. B, 826, 114-121.
[Jiang 2007] Jiang, W.; Han, Y.; Pan, Q.; Shen, T.; Liu, C. Roles of exogenous divalent metals in the nucleolytic activity of Cu,Zn superoxide dismutase (2007), J. Inorg. Biochem., 101, 667-677.
[DiDonato 2003] DiDonato, M.; Craig, L.; Huff, M.E.; Thayer, M.M.; Cardoso, R.M.F.; Kassmann, C.J.; Lo, T.P.; Bruns, C.K.; Powers,E.T.; Kelly, J.W.; Getzoff, E.D; Tainer, J.A. ALS Mutants o human superoxide dismutase form fibrous aggregates via framework destabilization (2003), J. Mol. Biol., 332, 601-615.
[Banci 2005] Banci, L.; Bertini, I.; Calderone, V.; Cramaro, F.; Del Conte, R.; Fantoni, A.; Mangani, S.; Quattrone, A.; Viezzoli, M.S. A prokaryotic superoxide dismutase paralog lacking two Cu ligands: from largely unstructured in solution to ordered in the crystal (2005), Proc. Natl. Acad. Sci. USA, 102, 7541-7546.
[Iiyama 2007] Iiyama, K.; Chieda, Y.; Lee, J.M.; Kusakabe, T.; Yasunaga-Aoki, C.; Shimizu, S. Effect of superoxide dismutase gene inactivation on virulence of Pseudomonas aeruginosa PAO1 toward the silkworm, Bombyx mori (2007), Appl. Environ. Microbiol., 73, 1569-1575.
[Yamamoto 2007] Yamamoto, K.; Kimura, M.; Aso, Y.; Banno, Y.; Koga, K. Characterization of superoxide dismutase from the fall webworm, Hyphantria cunea: comparison of its properties to superoxide dismutase from the silkworm Bombyx mori (2007), Appl. Entomol. Zool., 42, 465-472.
[Krumova 2008] Krumova, E.; Dolashki, A.; Pashova, S.; Dolashka-Angelova, P.; Stevanovic, S.; Hristova, R.; Stefanova, L.; Voelter, W.; Angelova, M. Unusual location and characterization of Cu/Zn-containing superoxide dismutase from filamentous fungus Humicola lutea (2008), Arch. Microbiol., 189, 121-130.
[Shijin 2007] Shijin, E.; Guo, F.; Liu, S.; Chen, J.; Wang, Y.; Li, D. Purification, characterization, and molecular cloning of a thermostable superoxide dismutase from Thermoascus aurantiacus (2007), Biosci. Biotechnol. Biochem., 71, 1090-1093.
[Broeyer 2008] Broeyer, F.J.; van Aken, B.E.; Suzuki, J.; Kemme, M.J.; Schoemaker, H.C.; Cohen, A.F.; Mizushima, Y.; Burggraaf, J. The pharmacokinetics and effects of a long-acting preparation of superoxide dismutase (PC-SOD) in man (2008), Br. J. Clin. Pharmacol., 65, 22-29.
[Trubiani 2007] Trubiani, G.; Al Chawaf, A.; Belsham, D.D.; Barsyte-Lovejoy, D.; Lovejoy, D.A. Teneurin carboxy (C)-terminal associated peptide-1 inhibits alkalosis-associated necrotic neuronal death by stimulating superoxide dismutase and catalase activity in immortalized mouse hypothalamic cells (2007), Brain Res., 1176, 27-36.
[Wang 2007] Wang, Y.; Wang, H.; Yang, C.H.; Wang, Q.; Mei, R. Two distinct manganese-containing superoxide dismutase genes in Bacillus cereus: their physiological characterizations and roles in surviving in wheat rhizosphere (2007), FEMS Microbiol. Lett., 272, 206-213.
[Smyth 2007] Smyth, R.; Munday, M.R.; York, M.J.; Clarke, C.J.; Dare, T.; Turton, J.A. Comprehensive characterization of serum clinical chemistry parameters and the identification of urinary superoxide dismutase in a carbon tetrachloride-induced model of hepatic fibrosis in the female Hanover Wistar rat (2007), Int. J. Exp. Pathol., 88, 361-376.
[Lai 2008] Lai, L.S.; Chang, P.C.; Chang, C.T. Isolation and characterization of superoxide dismutase from wheat seedlings (2008), J. Agric. Food Chem., 56, 8121-8129.
[Roberts 2007] Roberts, B.R.; Tainer, J.A.; Getzoff, E.D.; Malencik, D.A.; Anderson, S.R.; Bomben, V.C.; Meyers, K.R.; Karplus, P.A.; Beckman, J.S. Structural characterization of zinc-deficient human superoxide dismutase and implications for ALS (2007), J. Mol. Biol., 373, 877-890.
[Lima 2007] Lima, O.C.; Larcher, G.; Vandeputte, P.; Lebouil, A.; Chabasse, D.; Simoneau, P.; Bouchara, J.P. Molecular cloning and biochemical characterization of a Cu,Zn-superoxide dismutase from Scedosporium apiospermum (2007), Microbes Infect., 9, 558-565.
[Zhang 2008] Zhang, K.; Wang, G.; Zou, Z.; Jia, X.; Wang, S.; Lin, P.; Chen, Y.; Zhang, Z.; Wang, Y. Cloning, characterization and TBT exposure response of CuZn superoxide dismutase from Haliotis diversicolor supertexta (2008), Mol. Biol. Rep., 36, 583-594.
[Dolashki 2008] Dolashki, A.; Abrashev, R.; Stevanovic, S.; Stefanova, L.; Ali, S.A.; Velkova, L.; Hristova, R.; Angelova, M.; Voelter, W.; Devreese, B.; Van Beeumen, J.; Dolashka-Angelova, P. Biochemical properties of Cu/Zn-superoxide dismutase from fungal strain Aspergillus niger 26 (2008), Spectrochim. Acta A. Mol. Biomol. Spectrosc., 71, 975-983.
[Sanchez-Venegas 2009] Sanchez-Venegas, J.R.; Dinamarca, J.; Moraga, A.G.; Gidekel, M. Molecular characterization of a cDNA encoding Cu/Zn superoxide dismutase from Deschampsia antarctica and its expression regulated by cold and UV stresses (2009), BMC Res. Notes, 2, 198.
[Bao 2009] Bao, Y.; Li, L.; Wu, Q.; Zhang, G. Cloning, characterization, and expression analysis of extracellular copper/zinc superoxide dismutase gene from bay scallop Argopecten irradians (2009), Fish Shellfish Immunol., 27, 17-25.
[Nedeva 2009] Nedeva, T.; Dolashka-Angelova, P.; Moshtanska, V.; Voelter, W.; Petrova, V.; Kujumdzieva, A. Purification and partial characterization of Cu/Zn superoxide dismutase from Kluyveromyces marxianus yeast (2009), J. Chromatogr. B, 877, 3529-3536.
[Rumfeldt 2009] Rumfeldt, J.A.; Lepock, J.R.; Meiering, E.M. Unfolding and folding kinetics of amyotrophic lateral sclerosis-associated mutant Cu,Zn superoxide dismutases (2009), J. Mol. Biol., 385, 278-298.
[Kochhar 2008] Kochhar, S.; Kochhar, V.K. Identification and characterization of a super-stable Cu-Zn SOD from leaves of turmeric (Curcuma longa L.) (2008), Planta, 228, 307-318.
[Wang 2011] Wang, Y.; Osatomi, K.; Nagatomo, Y.; Yoshida, A.; Hara, K. Purification, molecular cloning, and some properties of a manganese-containing superoxide dismutase from Japanese flounder (Paralichthys olivaceus) (2011), Comp. Biochem. Physiol. B, 158, 289-296.
[Wawrzykowski 2011] Wawrzykowski, J.; Kankofer, M. Changes in activity during storage and characteristics of superoxide dismutase from hen eggs (Gallus gallus domesticus) (2011), Eur. Food Res. Technol., 232, 479-484.
[Liu 2011] Liu, J.; Yin, M.; Zhu, H.; Lu, J.; Cui, Z. Purification and characterization of a hyperthermostable Mn-superoxide dismutase from Thermus thermophilus HB27 (2011), Extremophiles, 15, 221-226.
[Nakamura 2011] Nakamura, T.; Torikai, K.; Uegaki, K.; Morita, J.; Machida, K.; Suzuki, A.; Kawata, Y. Crystal structure of the cambialistic superoxide dismutase from Aeropyrum pernix K1 - insights into the enzyme mechanism and stability (2011), FEBS J., 278, 598-609.
[Wu 2011] Wu, T.H.; Liao, M.H.; Kuo, W.Y.; Huang, C.H.; Hsieh, H.L.; Jinn, T.L. Characterization of copper/zinc and manganese superoxide dismutase in green bamboo (Bambusa oldhamii): Cloning, expression and regulation (2011), Plant Physiol. Biochem., 49, 195-200.
[Whittaker 2000] Whittaker, M.M.; Whittaker, J.W. Recombinant superoxide dismutase from a hyperthermophilic archaeon, Pyrobaculum aerophilium (2000), J. Biol. Inorg. Chem., 5, 402-408.
[Slutskaya 2012] Slutskaya, E.S.; Bezsudnova, E.Y.; Mardanov, A.V.; Safenkova, I.V.; Kleimenov, S.Y.; Chebotareva, N.A.; Gumerov, V.M.; Ravin, N.V.; Skryabin, K.G.; Popov, V.O. Iron-dependent superoxide dismutase from novel thermoacidophilic crenarchaeon Acidilobus saccharovorans: from gene to active enzyme (2012), Biochemistry (Moscow), 77, 1368-1376.
[Haikarainen 2014] Haikarainen, T.; Frioux, C.; Zhnag, L.Q.; Li, D.C.; Papageorgiou, A.C. Crystal structure and biochemical characterization of a manganese superoxide dismutase from Chaetomium thermophilum (2014), Biochim. Biophys. Acta, 1844, 422-429.
[Madanala 2011] Madanala, R.; Gupta, V.; Deeba, F.; Upadhyay, S.K.; Pandey, V.; Singh, P.K.; Tuli, R. A highly stable Cu/Zn superoxide dismutase from Withania somnifera plant: gene cloning, expression and characterization of the recombinant protein (2011), Biotechnol. Lett., 33, 2057-2063.
[Li 2014] Li, W.; Wang, H.; Chen, Z.; Ye, Q.; Tian, Y.; Xu, X.; Huang, Z.; Li, P.; Tan, X. Probing the metal specificity mechanism of superoxide dismutase from human pathogen Clostridium difficile (2014), Chem. Commun. (Camb. ), 50, 584-586.
[Mahanty 2012] Mahanty, S.; Kaul, T.; Pandey, P.; Reddy, R.A.; Mallikarjuna, G.; Reddy, C.S.; Sopory, S.K.; Reddy, M.K. Biochemical and molecular analyses of copper-zinc superoxide dismutase from a C4 plant Pennisetum glaucum reveals an adaptive role in response to oxidative stress (2012), Gene, 505, 309-317.
[Amo 2003] Amo, T.; Atomi, H.; Imanaka, T. Biochemical properties and regulated gene expression of the superoxide dismutase from the facultatively aerobic hyperthermophile Pyrobaculum calidifontis (2003), J. Bacteriol., 185, 6340-6347.
[Yamano 1999b] Yamano, S.; Sako, Y.; Nomura, N.; Maruyama, T. A cambialistic SOD in a strictly aerobic hyperthermophilic archaeon, Aeropyrum pernix (1999), J. Biochem., 126, 218-225.
[Colinet 2011] Colinet, D.; Cazes, D.; Belghazi, M.; Gatti, J.L.; Poirie, M. Extracellular superoxide dismutase in insects: characterization, function, and interspecific variation in parasitoid wasp venom (2011), J. Biol. Chem., 286, 40110-40121.
[Lee 2011] Lee, H.J.; Kwon, H.W.; Koh, J.U.; Lee, D.K.; Moon, J.Y.; Kong, K.H. An efficient method for the expression and reconstitution of thermostable Mn/Fe superoxide dismutase from Aeropyrum pernix K1 (2011), J. Microbiol. Biotechnol., 20, 727-731.
[Gao 2012] Gao, X.; He, C.; Liu, H.; Li, H.; Zhu, D.; Cai, S.; Xia, Y.; Wang, Y.; Yu, Z. Intracellular Cu/Zn superoxide dismutase (Cu/Zn-SOD) from hard clam Meretrix meretrix: its cDNA cloning, mRNA expression and enzyme activity (2012), Mol. Biol. Rep., 39, 10713-10722.
[Chao 2013] Chao, O.Y.; Gao, S.; Cai, F.; Chung, T.W.; Wang, S.H.; Chen, F. Cloning, expression, and purification of a Cu/Zn superoxide dismutase from Jatropha curcas (2013), Z. Naturforsch. C, 68, 60-69.
[Rojas-Contreras 2015] Rojas-Contreras, J.A.; de la Rosa, A.P.; De Leon-Rodriguez, A. Expression and characterization of a recombinant psychrophilic Cu/Zn superoxide dismutase from Deschampsia antarctica E. Desv. [Poaceae] (2015), Appl. Biochem. Biotechnol., 175, 3287-3296 .
[Montero-Moran 2015] Montero-Moran, G.M.; Sampedro, J.G.; Saab-Rincon, G.; Cervantes-Gonzalez, M.A.; Huerta-Ocampo, J.A.; De Leon-Rodriguez, A.; Barba de la Rosa, A.P. Biochemical and molecular characterization of a novel Cu/Zn superoxide dismutase from Amaranthus hypochondriacus L. an intrinsically disordered protein (2015), Appl. Biochem. Biotechnol., 176, 2328-2345 .
[Wang 2016a] Wang, W.; Xia, M.X.; Chen, J.; Yuan, R.; Deng, F.N.; Shen, F.F. Gene expression characteristics and regulation mechanisms of superoxide dismutase and its physiological roles in plants under stress (2016), Biochemistry (Moscow), 81, 465-480 .
[Ben Khaled 2014] Ben Khaled, H.; Ktari, N.; Siala, R.; Hmidet, N.; Bayoudh, A.; Nasri, M.; Ghorbel, S. A heat-stable Cu/Zn superoxide dismutase from the viscera of sardinelle (Sardinella aurita) purification and biochemical characterization (2014), Biologia (Poland), 69, 1770-1776 .
[Lukas 2014] Lukas, T.J.; Schiltz, G.E.; Arrat, H.; Scheidt, K.; Siddique, T. Discovery of 1,3,4-oxidiazole scaffold compounds as inhibitors of superoxide dismutase expression (2014), Bioorg. Med. Chem. Lett., 24, 1532-1537 .
[Li 2017] Li, M.; Guo, S.; Li, X.; Wang, Q.; Zhu, L.; Yin, C.; Wang, W. Engineering a highly thermostable and stress tolerant superoxide dismutase by N-terminal modification and metal incorporation (2017), Biotechnol. Bioprocess Eng., 22, 725-733 .
[Umasuthan 2014] Umasuthan, N.; Bathige, S.D.; Thulasitha, W.S.; Qiang, W.; Lim, B.S.; Lee, J. Characterization of rock bream (Oplegnathus fasciatus) cytosolic Cu/Zn superoxide dismutase in terms of molecular structure, genomic arrangement, stress-induced mRNA expression and antioxidant function (2014), Comp. Biochem. Physiol. B, 176, 18-33 .
[Abrashev 2016] Abrashev, R.; Feller, G.; Kostadinova, N.; Krumova, E.; Alexieva, Z.; Gerginova, M.; Spasova, B.; Miteva-Staleva, J.; Vassilev, S.; Angelova, M. Production, purification, and characterization of a novel cold-active superoxide dismutase from the Antarctic strain Aspergillus glaucus 363 (2016), Fungal Biol., 120, 679-689 .
[Rasheed 2014] Rasheed, Z.; Alzolibani, A.A.; Al-Shobaili, H.A.; Saif, G.B.; Al Robaee, A.A. Biochemical and immunological studies on erythrocytes superoxide dismutase modified by nitric oxide in patients with alopecia areata implications in alopecia patchy persistent and alopecia universalis (2014), Immunol. Lett., 160, 50-57 .
[Zeinali 2017] Zeinali, F.; Homaei, A.; Kamrani, E. Identification and kinetic characterization of a novel superoxide dismutase from Avicennia marina an antioxidant enzyme with unique features (2017), Int. J. Biol. Macromol., 105, 1556-1562 .
[Zeinali 2015] Zeinali, F.; Homaei, A.; Kamrani, E. Sources of marine superoxide dismutases characteristics and applications (2015), Int. J. Biol. Macromol., 79, 627-637 .
[Yang 2015] Yang, E.; Yi, S.; Bai, F.; Niu, D.; Zhong, J.; Wu, Q.; Chen, S.; Zhou, R.; Wang, F. Cloning, characterization and expression pattern analysis of a cytosolic copper/zinc superoxide dismutase (SaCSD1) in a highly salt tolerant mangrove (Sonneratia alba) (2015), Int. J. Mol. Sci., 17, E4 .
[Liu 2015] Liu, Y.C.; Lee, M.R.; Chen, C.J.; Lin, Y.C.; Ho, H.C. Purification of Cu/Zn superoxide dismutase from Piper betle leaf and its characterization in the oral cavity (2015), J. Agric. Food Chem., 63, 2225-2232 .
[Kan 2017] Kan, G.; Wen, H.; Wang, X.; Zhou, T.; Shi, C. Cloning and characterization of iron-superoxide dismutase in Antarctic yeast strain Rhodotorula mucilaginosa AN5 (2017), J. Basic Microbiol., 57, 680-690 .
[Kumar 2014] Kumar, A.; Kaachra, A.; Bhardwaj, S.; Kumar, S. Copper, zinc superoxide dismutase of Curcuma aromatica is a kinetically stable protein (2014), Process Biochem., 49, 1288-1296 .
[Kumar 2016] Kumar, A.; Sharma, M.; Bhardwaj, P.; Vats, S.; Singh, D.; Kumar, S. Copper, zinc superoxide dismutase from Caragana jubata a thermostable enzyme that functions under a broad pH and temperature window (2016), Process Biochem., 51, 1434-1444 .
[Li 2016c] Li, H.; Feng, Z.; Sun, Y.; Ning, S.; Zhou, W.; Liu, A.; Pan, F.; Zhao, X.; Zhu, H.; Lu, J. Engineering a thermostable iron superoxide dismutase based on manganese superoxide dismutase from Thermus thermophilus (2016), Process Biochem., 51, 39-47 .